Pathway figure: EDA signaling
Paper: EDA Signaling and Skin Appendage Development. Chang-Yi Cui, et al. Cell Cycle. ;5(21):2477-2483. PMC2860309, F1
Possible Homo sapiens genes, matched automatically to the figure's text: FURIN, LEF1, EDAR, EDA, RELA, DKK4, DKK1, SHH, MADCAM1, LTB, TAB2, EDARADD, TRAF6
Possible Mus musculus genes, matched automatically to the figure's text: Furin, Lef1, Edar, Eda, Rela, Dkk4, Dkk1, Shh, Madcam1, Ltb, Tab2, Edaradd, Traf6

Caption: Schematic representation of EDA signaling. EDA is expressed in interfollicular cells; its receptor EDAR in follicular cells. Wnt/Lef1 and other putative signals (GATA, Nkx2 and ???) regulate transcription. The protein product ectodysplasin, is cleaved by furine-like proteases and bind to its receptor EDAR to initiate EDA signaling. EDAR recruits the cytoplasmic signaling adaptor protein EDRADD, and via TRAF6/TAK1/TAB2, the signaling activates the NEMO/IKK complex. That complex phosphorylates IkBs, leading to the entry of NFκBs into the nucleus and the activation of cognate gene transcription. Reported targets of EDA signaling include Wnt/Dkks, Shh, BMP/Sostdc1, LTβ and madcam1. EDA signaling may feedback regulate the Wnt pathway through Dkk4 and Dkk1. Asterisks indicate mutants that cause EDA-like phenotypes in patients and/or mouse models. Mutations in TRAF6, NEMO, IkBα or NFκBs also produce EDA-like phenotypes, but accompanied by immunodeficiency.
